3-Succinoylpyridine (cpd20823) in ModelSEED biochemistry

formula C9H8NO3, charge -1, mass 179.0; SMILES O=C([O-])CCC(=O)c1cccnc1; InChIKey JGSUNMCABQUBOY-UHFFFAOYSA-M

Synonyms: 3-succinoyl-pyridine; 4-Oxo-4-(pyridin-3-yl)butanoate; 4-oxo-4-(3-pyridyl)-butanoate; 4-oxo-4-(3-pyridyl)-butanoic acid; 4-oxo-4-(pyridin-3-yl)butanoate; gamma-oxo-3-pyridinebutanoate; gamma-oxo-3-pyridinebutanoic acid

KEGG C19569; MetaCyc CPD-14094; ChEBI 66942

Formed in:
- 4-Oxo-1-(3-pyridyl)-1-butanone => 3-Succinoylpyridine (rxn16274)
- 4-Hydroxy-1-(3-pyridinyl)-1-butanone => 3-Succinoylpyridine (rxn16275)
- 2 H2O + O2 + 1-butanone, 4-(methylamino)-1-(3-pyridinyl)- => H2O2 + 3 H+ + Methanamine + 3-Succinoylpyridine (rxn23372, EC 1.3.99.-)
- H2O + NADP + 4-Oxo-1-(3-pyridyl)-1-butanone => NADPH + 2 H+ + 3-Succinoylpyridine (rxn23374, EC 1.2.1.-, 1.2.1.83)
- 4-(3-pyridyl)-4-oxobutyramide => 3-Succinoylpyridine (rxn26781)
- gamma-Hydroxy-3-pyridinebutanoate => 2 H+ + 3-Succinoylpyridine (rxn26790)
- 4-(3-pyridyl)-4-oxo-N-methylbutyramide => 3-Succinoylpyridine (rxn26821)
- gamma-Hydroxy-3-pyridinebutanoate + Acceptor <=> 3-Succinoylpyridine + Donor-H2 (rxn43158)
Consumed in:
- H2O + 3-Succinoylpyridine + Acceptor <=> 6-Hydroxy-3-succinoylpyridine + Donor-H2 (rxn23368)